Regulated entity: ITSN1
Type: protein
Organism: Homo sapiens
Identifier: Q15811
Protein name: Intersectin-1

Curated causal relations that act on it:
- AP-2 complex (complex: AP2A2, AP2S1, AP2B1, AP2M1) up-regulates the activity of ITSN1 by binding.
  Evidence (PMID 15496985; Rattus norvegicus, brain): Intersectins 1 and 2, epsin2, NECAP and sorting nexin9 were identified as α‐appendage ligands in mass spectrometry of these samples
- GCC1 (GRIP and coiled-coil domain-containing protein 1) up-regulates the activity of ITSN1 by relocalization.
  Evidence (PMID 30540523; Homo sapiens, HeLa cell): GFP-GCC88 was immunoprecipitated by both the short and long form of ITSN-1 but not with FLAG-Rheb (Figure 4A). These data demonstrate that both GCC88 and ITSN-1 are part of a complex. We propose that GCC88 recruits ITSN-1-L to the TGN, which in turn activates Cdc42 at the trans-face of the Golgi (Figure 9A).